Enzyme: Deleted entry
EC 1.1.1.161
Class: Oxidoreductases > Acting on the CH-OH group of donors > With NAD+ or NADP+ as acceptor

[Comment]
  Deleted entry: cholestanetetraol 26-dehydrogenase. The activity is part of EC 1.14.13.15, cholestanetriol 26-monooxygenase

[History]
  EC 1.1.1.161 created 1976, deleted 2012
